Pathway figure: Cytoskeletal Remodelling as an Achilles’ Heel for Therapy Resistance in Melanoma
Paper: Cytoskeletal Remodelling as an Achilles’ Heel for Therapy Resistance in Melanoma. Adrian Barreno, et al. Cells. 2022 Feb;11(3):518. PMC8834185, F2
Candidate Homo sapiens genes, from OCR of the figure and alias matching: PAK2, PAK1, SRF
Candidate Mus musculus genes, from OCR of the figure and alias matching: Pak2, Pak1, Srf

Caption: Cytoskeletal remodelling and hyperactivation in RAC1P29S-driven melanomas. RAC1P29S and BRAFV600E mutations frequently co-occur. Despite the efficacy of MAPK-targeted therapy, some cells can adapt and develop resistance, bypassing MAPK pathway blockade. Elevated RACP29Ssignalling plays a major role in this process, coordinating different downstream effectors. Some therapy resistance-promoting pathways are shared in BRAFV600E- and RAC1P29S-driven melanomas (integrin-PI3K-AKT), yet the roles of others, such as NMII activity, remain to be tested. RAC1P29S also promotes the expression of PD-L1, suggesting a possible link to immune evasion and ICB resistance.
